MNXR157060: Exchange of ProAsnCys

Reaction: Prolyl-Asparaginyl-Cysteine (MNXM744850) [side 1] = Prolyl-Asparaginyl-Cysteine (MNXM744850) [side 2]
Mass and charge balanced. Transport between compartments.
Compounds:
- Prolyl-Asparaginyl-Cysteine (MNXM744850; biggM:proasncys), C12H20N4O5S, charge 0, SMILES NC(=O)C[C@H](NC(=O)C1CCCN1)C(=O)N[C@H](CS)C(=O)O

The same reaction in each source database:
- BiGG EX_proasncys_e (Exchange of ProAsnCys): Prolyl-Asparaginyl-Cysteine [model boundary] = Prolyl-Asparaginyl-Cysteine [extracellular]
